hsa-miR-6809-3p
Homo sapiens, miRTarBase

Content: experimentally tested microRNA to target interactions; genes are those of the organism named

Weak evidence from HITS-CLIP, PMID 19536157 (63):
TMPRSS11B, GPR146, PALM2AKAP2, N4BP2, LRRC2, PTPRN2, THRB, MEOX2, KLC3, ABCG5, PNKD, NDUFAF3, STX6, ARMC10, CSNK1A1, PKHD1, METTL15, MAML1, KCNK5, CPAP, SLC25A26, ZG16, SAMD7, KLHL26, SH3GLB1,
TMEM174, POU2F2, VMP1, CYP4F11, SETD7, LGSN, FIG4, PAGR1, MTF2, AR, MAT1A, JADE3, DTX1, MPPE1, SNRK, THBS2, KRTAP4-9, GPR155, KRTAP21-2, TMEM78, B3GALNT1, CSRNP3, CYP3A5, RAD50, FZD2,
SMIM14, EMCN, TAL2, UBE2Q1, SEC62, RRP36, CLEC7A, SPDYE1, PPP1R8, BDKRB2, LMTK2, NEGR1, RAB3C

Weak evidence from HITS-CLIP, PMID 21572407 (1):
- ARID3A (AT-rich interaction domain 3A)

Weak evidence from HITS-CLIP, PMID 22927820 (1):
- HNRNPU (heterogeneous nuclear ribonucleoprotein U)

Weak evidence from HITS-CLIP, PMID 23313552 (7):
- GOLGA5 (golgin A5)
- LSM3 (LSM3 homolog, U6 small nuclear RNA and mRNA degradation associated)
- MTA1 (metastasis associated 1)
- TFRC (transferrin receptor)
- ZNF480 (zinc finger protein 480)
- ZNF594 (zinc finger protein 594)
- ZNF682 (zinc finger protein 682)

Weak evidence from HITS-CLIP, PMID 23824327 (178):
ZNF878, VAMP8, NOVA2, GATD3, ZSCAN23, PRSS21, SCYL3, FKBP9, FHL2, KLF2, DR1, KLHL28, FAM43B, EMX2, COG6, TSHZ2, DCLK3, C8orf44-SGK3, UQCRB, ONECUT3, WASF3, PARG, WDR59, SUGT1, YAE1,
C2CD2L, P2RX7, FAM9C, KCNK6, AICDA, CAPN13, TMLHE, NAV2, STAT5A, SLC25A32, C15orf61, EGFLAM, FAM53B, PIP4P2, CFHR5, DGKD, SERPINF2, CDON, RBFOX1, MYOCD, ATP6AP1L, ASCL1, MSH6, SGK3, ABI2,
LZIC, SLCO3A1, SLC5A12, SLC35B3, CD84, YY2, WDR26, PDGFA, CIMIP2B, CACNG8, ANGPTL7, KDM5A, KCNK2, RGS17, FSIP2, ZNF566, RBM27, CDH8, SULT1C4, ITIH5, CHD9, CD86, AQP3, TRIM10, GK5,
OLIG3, TMEM43, NECTIN4, ENTPD5, ATXN1, EPHX2, FBXL16, KLF8, FOXR2, MSANTD3, LTF, HRK, MICA, PGM2L1, TRABD2A, IGSF9B, RALGPS2, PLAAT3, SH3PXD2A, GABRA1, RHOG, PTPRT, CRISP1, OPRM1, SPRY3,
LIMS4, ELAVL3, NARS1, HOXA13, WEE2, USP37, RSL1D1, IFI44L, SIK2, NUDT3, GPC5, GATM, NPTX1, CFAP97D1, TM4SF20, HOXB5, GALC, ZSCAN2, RBM20, DHX33, HIP1, CSNK2A1, CAMK2G, ZFX, TSKU,
FOXO1, PITPNM3, CABP4, HHIP, QPRT, PRDM10, TTF2, CD55, USF3, GPR26, CADM2, IL6R, FAM217B, PLCL1, ADPRH, GFRA1, GPX8, SSR3, RNF157, MYBPC1, SEMA3E, RPAP2, KMT2A, TMX4, TOR1AIP2,
GDAP1L1, PRRG4, CST3, NUP42, TIMM10, TBXA2R, TENT5A, WSB1, CELF1, NLGN4X, KLHL14, GAPVD1, ZC2HC1A, PRKCB, MTA3, LIMS3, PLPP3, TLX1, RFT1, SHOX2, RWDD1, ZNF283, EHD4, NFIX, SF3A1,
JAG2, ANTXR2, WDR3

Weak evidence from HITS-CLIP, PMID 24906430 (5):
- IL5RA (interleukin 5 receptor subunit alpha)
- MARCHF4 (membrane associated ring-CH-type finger 4)
- TNS1 (tensin 1)
- CD300E (CD300e molecule)
- CPEB3 (cytoplasmic polyadenylation element binding protein 3)

Weak evidence from HITS-CLIP, PMID 27418678 (5):
RBM26 LAX1 PIK3CB YWHAB ZBTB20

Weak evidence from PAR-CLIP, HITS-CLIP, PMID 21572407 (1):
TMCO1

Weak evidence from PAR-CLIP, PMID 20371350 (12):
- BCOR (BCL6 corepressor)
- HMGB2 (high mobility group box 2)
- HNRNPA0 (heterogeneous nuclear ribonucleoprotein A0)
- ZNF207 (zinc finger protein 207)
- ZNF23 (zinc finger protein 23)
- ZNF286A (zinc finger protein 286A)
- ZNF286B (zinc finger protein 286B (pseudogene))
- ZNF415 (zinc finger protein 415)
- ZNF431 (zinc finger protein 431)
- ZNF468 (zinc finger protein 468)
- ZNF611 (zinc finger protein 611)
- ZNF83 (zinc finger protein 83)

Weak evidence from PAR-CLIP, PMID 21572407 (11):
- MYORG (myogenesis regulating glycosidase)
- CDK6 (cyclin dependent kinase 6)
- ZNF117 (zinc finger protein 117)
- EIF2S1 (eukaryotic translation initiation factor 2 subunit alpha)
- ADIPOR2 (adiponectin receptor 2)
- RRAGC (Ras related GTP binding C)
- TRIM8 (tripartite motif containing 8)
- NUP37 (nucleoporin 37)
- ZNF439 (zinc finger protein 439)
- ZSCAN12 (zinc finger and SCAN domain containing 12)
- VAV3 (vav guanine nucleotide exchange factor 3)

Weak evidence from PAR-CLIP, PMID 22012620 (4):
FIGN, MLLT10, PKIA, TRUB1

Weak evidence from PAR-CLIP, PMID 22100165 (4):
HMX3, HLA-DOA, ATIC, ZNF99

Weak evidence from PAR-CLIP, PMID 22291592 (2):
- PRELID2 (PRELI domain containing 2)
- SEC63 (SEC63 protein translocation regulator)

Weak evidence from PAR-CLIP, PMID 23446348 (8):
DEK DSTN FOXN2 OTUD4 TUBB4A ZNF616 ZNF701 ZNF90

Weak evidence from PAR-CLIP, PMID 23592263 (6):
PATL1, STAT3, NAA25, GNB1L, CYP1A1, SGK1

Weak evidence from PAR-CLIP, PMID 23708386 (1):
EDN3

Weak evidence from PAR-CLIP, PMID 24398324 (5):
PTCH2, XPO4, ZNF667, ZNF669, ZNF791

Weak evidence from PAR-CLIP, PMID 26701625 (5):
VGLL2, HDGF, ZNF704, UHMK1, ZFP36L1

Weak evidence from PAR-CLIP, PMID 27292025 (2):
RO60 PPEF1
